SPEN (spen family transcriptional repressor)
Homo sapiens, CollecTRI

Content: signed transcription factor to target gene interactions collected from curated and text-mined resources

Activated targets (1):
- DMPK (DM1 protein kinase): TRRUST; PMID 21637295

Targets with no sign in the literature, counted as activated by default (1):
- NCOR2 (nuclear receptor corepressor 2): TRRUST; PMID 11331609
